LPS lipid A biosynthesis in Chromobacterium violaceum (strain ATCC 12472 / DSM 30191 / JCM 1249 / CCUG 213 / NBRC 12614 / NCIMB 9131 / NCTC 9757 / MK)

Class: Bacterial outer membrane biogenesis

Member: Bifunctional protein GlmU, gene glmU (CV_0674), UniProt Q7MBG1, EC 2.7.7.23, 2.3.1.157
  alpha-D-glucosamine 1-phosphate + acetyl-CoA = N-acetyl-alpha-D-glucosamine 1-phosphate + CoA + H(+) [RHEA:13725]
  N-acetyl-alpha-D-glucosamine 1-phosphate + UTP + H(+) = UDP-N-acetyl-alpha-D-glucosamine + diphosphate [RHEA:13509]
  Cofactors: Mg(2+)
  Location: Cytoplasm
  Function: Catalyzes the last two sequential reactions in the de novo biosynthetic pathway for UDP-N-acetylglucosamine (UDP-GlcNAc). The C-terminal domain catalyzes the transfer of acetyl group from acetyl coenzyme A to glucosamine-1-phosphate (GlcN-1-P) to produce N-acetylglucosamine-1-phosphate (GlcNAc-1-P), which is converted into UDP-GlcNAc by the transfer of uridine 5-monophosphate (from uridine 5-triphosphate), a reaction catalyzed by the N-terminal domain.
  Evidence for the pathway: by sequence model
Member: Lipid-A-disaccharide synthase, gene lpxB (CV_2209), UniProt Q7NVY1, EC 2.4.1.182
  a lipid X + a UDP-2-N,3-O-bis[(3R)-3-hydroxyacyl]-alpha-D-glucosamine = a lipid A disaccharide + UDP + H(+) [RHEA:67828]
  Evidence for the pathway: by sequence model
Member: UDP-3-O-acylglucosamine N-acyltransferase, gene lpxD (CV_2206), UniProt Q7NVY4, EC 2.3.1.191
  a UDP-3-O-[(3R)-3-hydroxyacyl]-alpha-D-glucosamine + a (3R)-hydroxyacyl-[ACP] = a UDP-2-N,3-O-bis[(3R)-3-hydroxyacyl]-alpha-D-glucosamine + holo-[ACP] + H(+) [RHEA:53836]
  Evidence for the pathway: by sequence model
